Organism: Prochlorococcus marinus (strain MIT 9312)

Sub-pathway: dimethylallyl diphosphate from (2E)-4-hydroxy-3-methylbutenyl diphosphate
Step 1 of 1: 4-hydroxy-3-methylbut-2-enyl diphosphate reductase, gene ispH (PMT9312_0266), UniProt Q31CR8, EC 1.17.7.4
  isopentenyl diphosphate + 2 oxidized [2Fe-2S]-[ferredoxin] + H2O = (2E)-4-hydroxy-3-methylbut-2-enyl diphosphate + 2 reduced [2Fe-2S]-[ferredoxin] + 2 H(+) [RHEA:24488]
  dimethylallyl diphosphate + 2 oxidized [2Fe-2S]-[ferredoxin] + H2O = (2E)-4-hydroxy-3-methylbut-2-enyl diphosphate + 2 reduced [2Fe-2S]-[ferredoxin] + 2 H(+) [RHEA:24825]
  Cofactors: [4Fe-4S] cluster
  Evidence for the pathway: by sequence model

Pathway: dimethylallyl diphosphate biosynthesis (isoprenoid biosynthesis) in Prochlorococcus marinus (strain MIT 9312).
